# XCP2
Organism: Arabidopsis thaliana
Protein name: Cysteine protease XCP2

Ligands in cell-cell communication lists:
1. AT4G30020: listed by PlantPhoneDB; from plant.MAP
2. AT5G51890: listed by PlantPhoneDB; from STRING
3. CTL2 (Chitinase-like protein 2): listed by PlantPhoneDB; from STRING
4. EXL2 (Protein EXORDIUM-like 2): listed by PlantPhoneDB; from plant.MAP
5. EXL4 (Protein EXORDIUM-like 4): listed by PlantPhoneDB; from plant.MAP
6. GLP10 (Germin-like protein subfamily 2 member 4): listed by PlantPhoneDB; from STRING
7. MC9: listed by PlantPhoneDB; from STRING
8. SBTI1.1 (Subtilisin-like protease SBT1.1): listed by PlantPhoneDB; from plant.MAP